Laminarin (cpd11748) in ModelSEED biochemistry

formula C18H32O16, charge 0, mass 504.0

Synonyms: Laminaran

KEGG C00771

Formed in:
- H+ [outside] + Laminarin [outside] <=> H+ [inside] + Laminarin [inside] (rxn12593)